Presynaptic homeostatic functions of calcineurin (CaN)
A Friend or Foe: Calcineurin across the Gamut of Neurological Disorders. Jackson Saraf, et al. ACS Cent Sci. 2018 Jul 25;4(7):805-819. PMC6062828, F2

(a) Presynaptic homeostatic functions of calcineurin (CaN). (A) CaN plays an integral role in vesicle exocytosis by regulating the release in coordination with neurotransmission signaling. The influx of calcium (Ca2+) activates CaN and causes it to dephosphorylate synapsin 1, removing its suppression of vesicles and allowing them to move from the release-reluctant resting pool toward the axonal terminal for release. The process is reversed by the phosphorylation by cyclin-dependent kinase 5 (CDK5). (B) CaN also plays a role in endocytosis of vesicles after activation by Ca2+ and then dephosphorylation of dynamin 1. CaN and dynamin 1 form a complex and move toward the endocytotic packaging assembly where involved proteins allow for the packaging of the vesicle at the axonal terminal, its uptake, and delivery of the vesicle toward the vesicle pool for recycling. This series of synaptic cycling and recycling by CaN is tightly coordinated and coupled to the Ca2+-dependent signaling along with the crosstalk of involved proteins. Interruptions in the processes can disturb the equilibria of neurotransmission and often lead to neuronal impair. (b) Postsynaptic homeostatic functions of calcineurin (CaN). Postsynaptically, CaN tightly regulates several functions. It controls intracellular Ca2+ levels through modulation of voltage-gated calcium channels (VGCCs), NMDA (N-methly-d-aspartate), and AMPA (α-amino-3-hydroxy-5-methyl-4-isoxazolepropionic acid) receptors. Influx of Ca2+ through VGCCs tends to trigger the release of more Ca2+ from the endoplasmic reticulum (calcium-induced calcium release) via ryanodine and inositol triphosphate receptors (RyRs and IP3Rs). The increased Ca2+ load activates CaN, and through a negative feedback control, it dephosphorylates VGCCs, RyRs, and IP3Rs, decreasing the duration of opening and frequency as well as weakening the incoming cationic currents. Ca2+ influx via NMDA receptors (NMDARs) and the Ca2+-permeable AMPA receptors (AMPARs) follows a similar pathway of Ca2+ regulation and decreases long-term potentiation (LTP) through internalization and reduced NMDAR and AMPAR expression and increasing long-term depotentiation (LTD). This Ca2+-dependent inactivation (CDI) reinitiates the opening of these channels by triggering kinases, like protein kinase A (PKA) which complexes with A-kinase anchoring protein 79/150 (AKAP79/150) after guided by microtubule-associated protein 2B (MAP2B), that cause rephosphorylation. In the case of voltage-gated A-type potassium 4.2 (Kv4.2) channels, however, phosphorylation of the channels results in internalization and increased long-term potentiation (LTP) while the process is reversed after dephosphorylation by CaN.

Possible Homo sapiens genes, matched automatically to the figure's text: CAT, CA1, CDK5
Possible Mus musculus genes, matched automatically to the figure's text: Cat, Ltp, Cdk5
